# ArgR regulon

Organism: Bifidobacterium bifidum NCIMB 41171
Source: RegPrecise 3
Regulator type: Transcription factor
Regulation mode: repressor (activator)
Size: 1 genes in 1 operons
Method: comparative genomics reconstruction; positions are relative to the first gene's start codon

Regulated operons:
- argG. Site: TTGCATAAATATACAG at -63 (score 5.6). Genes: argG (BbifN4_010100005455): Argininosuccinate synthase (EC 6.3.4.5).

Biological process: Arginine biosynthesis
Effector: Arginine
Regulator family: ArgR
Regulator locus tag: BbifN4_010100005460
Regulog: ArgR - Bifidobacteriaceae
